Reaction: 3-dehydro-2,22,25-deoxyecdysone = 2,22,25-trideoxyecdysone
Not balanced or not checked.
Compounds:
- 3-dehydro-2,22,25-deoxyecdysone (MNXM5425; chebi:80541), C27H42O3, charge 0, SMILES CC(C)CCC[C@@H](C)[C@H]1CC[C@@]2(O)C3=CC(=O)[C@@H]4CC(=O)CC[C@]4(C)[C@H]3CC[C@]12C
- 2,22,25-trideoxyecdysone (MNXM6663; chebi:19290), C27H44O3, charge 0, SMILES CC(C)CCC[C@@H](C)[C@H]1CC[C@@]2(O)C3=CC(=O)[C@@H]4C[C@@H](O)CC[C@]4(C)[C@H]3CC[C@]12C

The same reaction in each source database:
- KEGG: 14alpha-Hydroxy-5beta-cholest-7-ene-3,6-dione <=> 2,22,25-Trideoxyecdysone
- ModelSEED: 2 H+ + Diketol = 3beta,5beta-Ketodiol

Names: R08137

Source identifiers: KEGG R08137, ModelSEED rxn11523
MetaNetX MNXR111715
